A compound

## Properties
* Formula: C20H17F5N2O2
* Exact mass: 412.1210
* Mol weight: 412.35

## Classification
* Pesticides > Pesticides > Fungicides > Amide fungicides

This compound is Cyflufenamid.
KEGG compound C18516

## Cross-references
* PubChem: 124489190
